# TPP regulon

Organism: Streptococcus gordonii str. Challis substr. CH1
Source: RegPrecise 3
Regulator type: RNA regulatory element
Size: 4 genes in 1 operons
Method: comparative genomics reconstruction; positions are relative to the first gene's start codon

Regulated operons:
Operon COG0011-thiX-thiY-thiZ
  Element: AATATACATATATGG... at -327 (score 51.9)
  COG0011 (SGO_2102): Cytoplasmic thiamin-binding component of thiamin ABC transporter, COG0011 family
  thiX (SGO_2101): Thiamin ABC transporter, transmembrane component
  thiY (SGO_2100): Thiamin ABC transporter, substrate-binding component
  thiZ (SGO_2099): Thiamin ABC transporter, ATPase component

Biological process: Thiamine biosynthesis
Effector: Thiamine pyrophosphate
Regulator family: RF00059
Regulog: TPP - Streptococcaceae
